A KEGG ortholog group

This ortholog is Rop guanine nucleotide exchange factor.
KEGG ortholog K28946
Symbol: ROPGEF

## Genes in model organisms
  Arabidopsis thaliana (thale cress): ROPGEF2, ROPGEF14, ROPGEF11, ROPGEF12, ROPGEF4, ROPGEF13, ROPGEF8, ROPGEF6, ROPGEF3, ROPGEF9, ROPGEF1, ROPGEF7, ROPGEF5, ROPGEF10
  Oryza sativa japonica (Japanese rice): 4324859, 4325510, 4325619, 4328986, 4330445, 4339594, 4347751, 4349314
